Gecko
KEGG drug D09129

## Properties
Source: Gekko gecko

## Efficacy
Analeptic, Antitussive

## Classification
Risk category of Japanese OTC drugs > Third-class OTC drugs > Crude drugs > Gecko
Crude drugs > Animals > Reptiles

## Comment
Gekkonidae Gekko gecko (dried)

## Cross-references
PubChem: 96025809
